Organism: Saccharomyces cerevisiae S288C
EC: 3.1.1.45
Location: Cytoplasmic
General function: Involved in hydrolase activity
Specific function: 4-carboxymethylenebut-2-en-4-olide + H(2)O = 4-oxohex-2-enedioate

Metabolites
cis-4-carboxymethylenebut-2-en-4-olide; maleylacetic acid

Gene Ontology
Function: catalytic activity; hydrolase activity

References
PMID 9169867

Protein: Putative carboxymethylenebutenolidase (YDL086W, UniProt Q07505); also called Dienelactone hydrolase, DLH